Frizzled\taste2 (Frizzled\taste2 GPCRs)
Signalling relations curated in SPIKE. Organism: Homo sapiens.

Family with members: TASTE2, Frizzled